Category: Interphotoreceptor matrix
Organism: Homo sapiens
Source: UniProt location, location

Members (6):
1. EYS, IMPG1, IMPG2, RBP3, RTBDN, VCAN